# Methyltransferase tpcH (gene TPCH, UniProt Q4WQZ0, HMDBP12609); also called Trypacidin synthesis protein H

Organism: Aspergillus fumigatus Af293
EC: 2.1.1.-
Specific function: Methyltransferase; part of the gene cluster that mediates the biosynthesis of trypacidin, a mycotoxin with antiprotozoal activity and that plays a role in the infection process (PubMed:26278536, PubMed:26242966). The pathway begins with the synthesis of atrochrysone thioester by the polyketide synthase (PKS) tpcC (PubMed:26242966). The atrochrysone carboxyl ACP thioesterase tpcB then breaks the thioester bond and releases the atrochrysone carboxylic acid from tpcC (PubMed:26242966). The decarboxylase tpcK converts atrochrysone carboxylic acid to atrochrysone which is further reduced into emodin anthrone (PubMed:26242966). The next step is performed by the emodin anthrone oxygenase tpcL that catalyzes the oxidation of emodinanthrone to emodin (PubMed:26242966). Emodin O-methyltransferase encoded by tpcA catalyzes methylation of the 8-hydroxy group of emodin to form questin (PubMed:26242966). Ring cleavage of questin by questin oxidase tpcI leads to desmethylsulochrin via several intermediates including questin epoxide (By similarity). Another methylation step catalyzed by tpcM leads to the formation of sulochrin which is further converted to monomethylsulfochrin by tpcH. Finally, the tpcJ catalyzes the conversion of monomethylsulfochrin to trypacidin (PubMed:26242966). Trypacidin is toxic for human pulmonary and bronchial epithelial cells by initiating the intracellular formation of nitric oxide (NO) and hydrogen peroxide (H(2)O(2)), thus triggering host necrotic cell death (PubMed:22319557). The trypacidin pathway is also able to produce endocrocin via a distinct route from the endocrocin Enc pathway (PubMed:26242966).
Domains: Methyltransf_25 (PF13649)

## Associated metabolites
Anthrone

## Gene Ontology
Biological process: methylation; secondary metabolite biosynthetic process
Molecular function: methyltransferase activity

## References
PMID 16372009, PMID 22319557, PMID 26278536, PMID 26242966